Curated chemical-gene interactions, Comparative Toxicogenomics Database
Organism: Rodentia

Effects on cell and tissue processes:
- the compound results in increased apoptotic process, in Brain (PMID 9987659)
- the compound results in increased apoptotic process, in Spinal Cord (PMID 9987659)

Compound: Decitabine (MeSH D000077209)
